chorismate mutase (AroQ) (EC 5.4.99.5): catalytic mechanism

Chorismate mutase (CM; EC:5.4.99.5) catalyses the reaction at the branch point of the biosynthetic pathway leading to the three aromatic amino acids, phenylalanine, tryptophan and tyrosine (chorismic acid is the last common intermediate, and CM leads to the L-phenylalanine/L-tyrosine branch). It is part of the shikimate pathway, which is present only in bacteria, fungi and plants. Members of this family, which are restricted to plants and fungi, contain a chorismate mutase domain of the AroQ class (eukaryotic type) and have an all-helical structure. The monomer consists of a catalytic and a regulatory domain covalently linked by a loop, which functions as a molecular hinge. They are monofunctional, allosteric enzymes and are subject to allosteric inhibition by tyrosine and activation by tryptophan.
Reference protein: Chorismate mutase, ARO7 (P32178) of Saccharomyces cerevisiae (strain ATCC 204508 / S288c) (Baker's yeast)
Reaction: chorismate(2-) (CHEBI:29748) => (1s,4s)-prephenate(2-) (CHEBI:29934)

Catalytic residues:
- Glu198 (Glu198 in PDB 3csm chain A, CATH 1.10.590.10): hydrogen bond acceptor, transition state stabiliser
- Arg16 (Arg16 in PDB 3csm chain A, CATH 1.10.590.10): hydrogen bond donor, transition state stabiliser
- Glu246 (Glu246 in PDB 3csm chain A, CATH 1.10.590.10): hydrogen bond donor, transition state stabiliser
- Arg157 (Arg157 in PDB 3csm chain A, CATH 1.10.590.10): hydrogen bond donor, transition state stabiliser
- Lys168 (Lys168 in PDB 3csm chain A, CATH 1.10.590.10): hydrogen bond donor, transition state stabiliser
- Asn194 (Asn194 in PDB 3csm chain A, CATH 1.10.590.10), main-N: transition state stabiliser
- Thr242 (Thr242 in PDB 3csm chain A, CATH 1.10.590.10): transition state stabiliser

Mechanism proposal 1 (rating 3 of 3): Chorismate mutase uses an extensive array of hydrogen-bonding and electrostatic interactions to bind the pseudodiaxial substrate conformer. Sterically constraining chorismate in a “near attack conformation” (NAC), in which the reacting centres are confined to contact distances. Further, ground state destabilisation through conformational compression has been shown to afford large rate accelerations for Claisen rearrangements in synthetic model systems. Polar active site residues, most notably a cationic arginine or lysine positioned next to the ether oxygen of the breaking C–O bond, stabilise the high-energy transition state electrostatically relative to the bound substrate.
Step 1. The substrate undergoes the pericyclic Claisen rearrangement.
Chemical components: overall reactant used, overall product formed, claisen rearrangement, pericyclic reaction, rate-determining step
References: Location of the active site of allosteric chorismate mutase from Saccharomyces cerevisiae, and comments on the catalytic and regulatory mechanisms. (PMID:7479847); Yeast chorismate mutase in the R state: Simulations of the active site (PMID:9843942); Mechanisms of catalysis and allosteric regulation of yeast chorismate mutase from crystal structures (PMID:9384560); Comparison of Formation of Reactive Conformers (NACs) for the Claisen Rearrangement of Chorismate to Prephenate in Water and in theE.coliMutase: The Efficiency of the Enzyme Catalysis (PMID:12733937); doi:10.1021/ja992453d; Thermodynamics of a Transition State Analogue Inhibitor Binding toEscherichia coliChorismate Mutase: Probing the Charge State of an Active Site Residue and Its Role in Inhibitor Binding and Catalysis†,‡ (PMID:9636050); doi:10.1021/ja00117a038; Exhaustive Mutagenesis of Six Secondary Active-Site Residues inEscherichia coliChorismate Mutase Shows the Importance of Hydrophobic Side Chains and a Helix N-Capping Position for Stability and Catalysis† (PMID:17506527); Exploration of swapping enzymatic function between two proteins: A simulation study of chorismate mutase and isochorismate pyruvate lyase (PMID:23595942); A Definitive Mechanism for Chorismate Mutase† (PMID:16060652); A comparative biochemical and structural analysis of the intracellular chorismate mutase (Rv0948c) from Mycobacterium tuberculosis H37Rv and the secreted chorismate mutase (y2828) from Yersinia pestis (PMID:18727669); Structure and function of a complex between chorismate mutase and DAHP synthase: efficiency boost for the junior partner (PMID:19556970); Biochemical and Structural Characterization of the Secreted Chorismate Mutase (Rv1885c) from Mycobacterium tuberculosis H37Rv: an *AroQ Enzyme Not Regulated by the Aromatic Amino Acids (PMID:17146044); Refined molecular hinge between allosteric and catalytic domain determines allosteric regulation and stability of fungal chorismate mutase (PMID:11997452); Substrate conformational transitions in the active site of chorismate mutase: Their role in the catalytic mechanism (PMID:11481470); The mechanism of catalysis of the chorismate to prephenate reaction by the Escherichia coli mutase enzyme (PMID:11818529); doi:10.1021/ja953151o; Use of Site-Directed Mutagenesis To Identify Residues Specific for Each Reaction Catalyzed by Chorismate Mutase−Prephenate Dehydrogenase fromEscherichia coli† (PMID:9843375); Crystal structure of the T state of allosteric yeast chorismate mutase and comparison with the R state. (PMID:8622937); 1.6Å Crystal Structure of the Secreted Chorismate Mutase from Mycobacterium tuberculosis: Novel Fold Topology Revealed (PMID:16499927); The 2.15 Å Crystal Structure ofMycobacterium tuberculosisChorismate Mutase Reveals an Unexpected Gene Duplication and Suggests a Role in Host−Pathogen Interactions† (PMID:16752890); Investigation of the enzymatic mechanism of the yeast chorismate mutase by docking a transition state analog (PMID:9299331)
